PPTC7 (Homo sapiens): relations recorded in Comparative Toxicogenomics Database
This database curates links between chemicals and genes. Its gene-to-gene pairs are inferred by rule, often only because both genes are linked to the same chemical, so the cited papers may not show a direct effect.

PPTC7 has its expression controlled by PPARA [PMID 19710929].
PPTC7 has its state changed by AQP7 [PMID 11972053, 32406909]; AQP9 [PMID 11972053, 19341753, 32406909]; AS3MT [PMID 28537708, 32406909]; CTSL [PMID 23968587, 32406909]; GSTO1 [PMID 16930657, 32406909]; PNP [PMID 12928150, 19248796, 32406909]; SLCO1B1 [PMID 16479312, 32406909].
PPTC7 is affected by 17beta-estradiol [PMID 23019147, 31614463]; Arsenic [PMID 25304211]; Lactic Acid [PMID 30851411]; N(alpha)-methyl-L-tryptophan [PMID 31054353]; Resveratrol [PMID 23557933]; aristolochic acid A [PMID 33212167]; arsenite(3-) [PMID 32406909]; benzo[a]pyrene [PMID 27901495]; benzo[a]pyrene diol epoxide I [PMID 19150397, 20018196]; cadmium atom [PMID 35301059]; chlorpyrifos [PMID 26299976]; copper(II) sulfate [PMID 19549813]; doxorubicin [PMID 29803840]; formaldehyde [PMID 23649840]; hydroquinone [PMID 31256213]; methyl methanesulfonate [PMID 23649840]; ozone [PMID 35430440]; paracetamol [PMID 21420995, 32479839, 33387578]; pirinixic acid [PMID 19710929]; triclosan [PMID 30510588]; valproic acid [PMID 29154799].
PPTC7 is in a complex with G3BP1.